Pathway figure: MLCK signaling in endothelial hyperpermeability
Paper: Myosin Light Chain Kinase Signaling in Endothelial Barrier Dysfunction. Robert R. Rigor, et al. Med Res Rev. ;33(5):911-933. PMC3735785, F3

Caption: MLCK signaling in endothelial hyperpermeability. MLCK activity is increased by multiple signaling pathways in response to inflammatory mediators, downstream of G-protein coupled receptor (GPCR) activation. Activation of phospholipase C (PLC) leads to hydrolysis of phosphatidylinositol bisphosphate (PIP2) into diacylglycerol (DAG) and inositol triphosphate (IP3). IP3 triggers intracellular Ca++ release from intracellular stores (endoplasmic reticulum (ER)) via activation of the IP3 receptor. Stores Ca++ release activates MLCK directly through Ca++ binding to calmodulin (CaM). DAG and Ca++ together activate PKC-α and other classical PKC isoforms. PKC-α activates endothelial nitric oxide synthase (eNOS) (inhibited by PKC-ζ mediated phosphorylation at T497) by phosphorylation at S1179, to increase nitric oxide (NO) production. NO activates many signaling processes, including NO combines with reactive oxygen species (ROS) to form peroxynitrite (ONOO−); NO causes S-nitrosylation of numerous proteins; NO impairs function of complex IV of the mitochondrial oxidative phosphorylation system causing release of sequestered Ca++; and NO activates guanylate cyclase (GC) to increase conversion of guanosine triphosphate (GTP) into cyclic guanosine monophosphate (cGMP). cGMP can increase or decrease endothelial permeability through various mechanisms depending upon the cell type examined. cGMP activates MLCK through activation of PKG, which may be mediated through activation of the Raf-MEK-ERK pathway. cGMP may also modulate phosphodiesterase activity to increase or decrease abundance of cAMP and correspondingly affect PKA activity.
